Organism: Homo sapiens
Source: PhosphoSitePlus regulatory sites

Modified sites with a known effect (3):
- K265 acetylation: IAETAPSkRGRRSWA | function: activity, induced | process: transcription, induced | PMID 9707565
- K274 acetylation: GRRSWARkRQAAHTC | function: activity, induced; molecular association, regulation | process: transcription, induced | PMID 11259590; 9707565
- K288 acetylation: CAHPGCGkSYTKSSH | domain zf-C2H2 | function: acetylation; molecular association, regulation | process: chromatin organization, altered; transcription, induced | other binding: DNA (induced) | note: induces H3 acetylation; acetylation increased ability to interact with SWI-SNF complex | PMID 11259590; 18710946

Protein: KLF1 (KLF transcription factor 1)
Protein type: C2H2-type zinc finger protein; DNA-binding; Transcription factor
UniProt: Q13351
